A KEGG ortholog group

The ortholog described above: PR domain zinc finger protein 15
KEGG ortholog K24647
Symbol: PRDM15
EC: 2.1.1.-

## Genes in model organisms
  Homo sapiens (human): PRDM15
  Mus musculus (house mouse): Prdm15
